OptFlux repository model iCyp752: L-lysine biosynthesis I
Organism: an organism that the file does not name
1 reaction and 1 gene.
The model file names no subsystems; reactions are grouped by the subsystem or pathway that their identifiers have in BiGG, VMH, KEGG or MetaCyc, so a group may be only a fragment of its pathway.

reaction | equation | compartment | EC | gene rule | PMID
L-Aspartate-4-semialdehyde hydro-lyase (adding pyruvate and | Pyruvate + L-Aspartate4-semialdehyde -> 2 H2O + H+ + Dihydrodipicolinate | cytosol | 4.2.1.52 | PCC8801_2927 | -